EC 1.6.1.2: NAD(P)+ transhydrogenase (Re/Si-specific) (BRENDA) (part 3 of 3)

Rydstroem, J. Mitochondrial transhydrogenase - a key enzyme in insulin secretion and, potentially, diabetes (2006), Trends Biochem. Sci., 31, 355-358.
Organisms: Mus musculus
Natural substrates and products: the glucose intolerance and impaired insulin secretion of the C57BL/6J mouse strain results from oxidative stress due to a mutated nicotinamide nucleotide transhydrogenase. Mutation of this gene in a mouse strain with normal insulin secretion results in strong glucose intolerance

Kabus, A.; Georgi, T.; Wendisch, V.F.; Bott, M. Expression of the Escherichia coli pntAB genes encoding a membrane-bound transhydrogenase in Corynebacterium glutamicum improves L-lysine formation (2007), Appl. Microbiol. Biotechnol., 75, 47-53.
Organisms: Escherichia coli
Natural substrates and products: NADP+ + NADH -> NADPH + NAD+ (the membrane-integral nicotinamide nucleotide transhydrogenase PntAB of Escherichia coli can use the electrochemical proton gradient across the cytoplasmic membrane to drive the reduction of NADP+ via the oxidation of NADH)
Substrates and products: NADPH + 3-acetylpyridine-NAD+ -> 3-acetylpyridine-NADH + NADP+
Localisation: membrane (bound)
Cloning: as Corynebacterium glutamicum does not possess membrane-integral nicotinamide nucleotide transhydrogenase, the Escherichia coli pntAB genes are expressed in the genetically defined Corynebacterium glutamicum lysine-producing strain DM1730, resulting in membrane-associated transhydrogenase activity of 0.7 U/mg proteine. Expression of the pntAB genes in Corynebacterium glutamicum improves L-lysine formation. In contrast, pntAB expression has a negative effect on growth and glutamate production of Corynebacterium glutamicum wild type
Names used: PntAB

Aston-Mourney, K.; Wong, N.; Kebede, M.; Zraika, S.; Balmer, L.; McMahon, J.M.; Fam, B.C.; Favaloro, J.; Proietto, J.; Morahan, G.; Andrikopoulos, S. Increased nicotinamide nucleotide transhydrogenase levels predispose to insulin hypersecretion in a mouse strain susceptible to diabetes (2007), Diabetologia, 50, 2476-2485.
Organisms: Mus musculus
Protein: diabetes-susceptible DBA/2 mice
Natural substrates and products: insulin hypersecretion is associated with increased Nnt expression. It can be suggest that nicotinamide nucleotide transhydrogenase must play an important role in beta cell function
Localisation: mitochondrion
Source tissue: pancreas (insulin hypersecretion is associated with increased Nnt expression. It can be suggested that nicotinamide nucleotide transhydrogenase must play an important role in beta cell function)
Names used: nicotinamide nucleotide transhydrogenase; NNT

Mercer-Haines, N.; Fioravanti, C.F. Hymenolepis diminuta: mitochondrial transhydrogenase as an additional site for anaerobic phosphorylation (2008), Exp. Parasitol., 119, 24-29.
Organisms: Hymenolepis diminuta
Natural substrates and products: with ongoing NADPH and NAD+ generation, the proton-translocating, mitochondrial transhydrogenase can serve as an additional anaerobic phosphorylation site
Names used: mitochondrial transhydrogenase

Vandock, K.P.; Smith, S.L.; Fioravanti, C.F. Midgut mitochondrial transhydrogenase in wandering stage larvae of the tobacco hornworm, Manduca sexta (2008), Arch. Insect Biochem. Physiol., 69, 118-126.
Organisms: Manduca sexta
Protein: tobacco hornworm
Substrates and products: NADP+ + NADH <=> NADPH + NAD+; NADPH + 3-acetylpyridine-NAD(P)+ <=> NADP+ + 3-acetylpyridine-NAD(P)H
Inhibitors (-): N,N'-dicyclohexylcarbodiimide (0.3 mM significantly inhibits the the energy-linked NADH-NADP+ reactions, but not the nonenergy-linked NADH-NADP+ transhydrogenation); rotenone (with rotenone addition, the NADH-NADP+ activity is inhibited significantly and the remaining activity reflects the nonenergy-linked reaction)
Localisation: mitochondrial membrane
Source tissue: midgut
pH optimum: 7.5
pH stability: 4-6 (activity decreases as the pH approaches 6.0, although a second minor peak is evident at pH 5.0, the activity of the nonenergy-linked reaction decreases with medium acidification and activity loss is most notable at pH 4.0)
Names used: mitochondrial transhydrogenase

Olgun, A. Converting NADH to NAD+ by nicotinamide nucleotide transhydrogenase as a novel strategy against mitochondrial pathologies during aging (2009), Biogerontology, 10, 531-534.
Organisms: Caenorhabditis elegans, Macaca mulatta, Mus musculus
Substrates and products: NADP+ + NADH <=> NADPH + NAD+ [Mus musculus, Caenorhabditis elegans, Macaca mulatta]
Inhibitors (-): NNT expression is 2.8fold downregulated in the vastus lateralis muscle of calorie restricted rhesus monkeys [Macaca mulatta]
Localisation: mitochondrial inner membrane [Mus musculus, Caenorhabditis elegans, Macaca mulatta]
Source tissue: muscle [Macaca mulatta]
Names used: nicotinamide nucleotide transhydrogenase [Mus musculus, Caenorhabditis elegans, Macaca mulatta]; NNT [Mus musculus, Caenorhabditis elegans, Macaca mulatta]

Sheeran, F.L.; Rydstroem, J.; Shakhparonov, M.I.; Pestov, N.B.; Pepe, S. Diminished NADPH transhydrogenase activity and mitochondrial redox regulation in human failing myocardium (2010), Biochim. Biophys. Acta, 1797, 1138-1148.
Organisms: Homo sapiens
Protein: NNT (Q13423)
Natural substrates and products: NADPH + NAD+ -> NADP+ + NADH
Substrates and products: NADPH + 3-acetylpyridine adenine dinucleotide -> NADP+ + reduced 3-acetylpyridine adenine dinucleotide
Activators (+): H2O2 (136% increase of activity at 0.5 mM)
Inhibitors (-): 4-Chloro-7-nitrobenzo-2-oxa-1,3-diazole (34% residual activity at 1 mM); palmitoyl CoA (specifically interferes with Nnt activity by competition with NADPH-binding, 20% residual activity at 1 mM); S-nitrosoglutathione (100% inhibition at 3 mM or higher concentration)
Expression: down-regulated (Nnt activity is reduced by 18% in the heart failure)
Localisation: mitochondrion (inner mitochondrial membrane)
Source tissue: myocardium
Molecular weight: 110000 Da (SDS-PAGE)
Purification: Nnt is purified using an immunocapture bead matrix
Names used: NADPH transhydrogenase; NNT

Yousuf, M.A.; Mi-ichi, F.; Nakada-Tsukui, K.; Nozaki, T. Localization and targeting of an unusual pyridine nucleotide transhydrogenase in Entamoeba histolytica (2010), Eukaryot. Cell, 9, 926-933.
Organisms: Entamoeba histolytica
Protein: Q24858 (subunit alpha)
Natural substrates and products: NADPH + NAD+ + H+/in <=> NADP+ + NADH + H+/out
Localisation: endosome; lysosome; membrane; phagosome; vacuole; vesicle
Source tissue: trophozoite
Molecular weight: 120000 Da (above 120000 Da, SDS-PAGE)
Cloning: expressed in Escherichia coli BL21(DE3) cells
Purification: Ni-NTA column chromatography
Names used: PNT; pyridine nucleotide transhydrogenase

Yin, F.; Sancheti, H.; Cadenas, E. Silencing of nicotinamide nucleotide transhydrogenase impairs cellular redox homeostasis and energy metabolism in PC12 cells (2012), Biochim. Biophys. Acta, 1817, 401-409.
Organisms: Rattus norvegicus
Natural substrates and products: NADPH + NAD+ <=> NADP+ + NADH (the proton gradient across the mitochondrial inner membrane strongly stimulates the forward reaction, i.e., the generation of NADPH)
Substrates and products: NADPH + NAD+ <=> NADP+ + NADH
Activators (+): the proton gradient across the mitochondrial inner membrane strongly stimulates the forward reaction, i.e., the generation of NADPH
Function: malfunction (small interfering RNA silencing of the enzyme in PC-12 cells results in decreased cellular NADPH levels, altered redox status of the cell in terms of decreased GSH/GSSG ratios and increased H2O2 levels, thus leading to an increased redox potential (a more oxidized redox state). NNT knockdown results in a decrease of oxidative phosphorylation while anaerobic glycolysis levels remain unchanged. Decreased oxidative phosphorylation was associated with 1. inhibition of mitochondrial pyruvate dehydrogenase and succinyl-CoA:3-oxoacid CoA transferase activity, 2. reduction of NADH availability, 3. decline of mitochondrial membrane potential, and 4. decrease of ATP levels); physiological function (crucial role of the enzyme in the maintenance of the redox environment. The proton gradient across the mitochondrial inner membrane strongly stimulates the forward reaction, i.e., the generation of NADPH. Under anaerobic and energy-deficient conditions, the reverse reaction catalyzed by NNT, i.e., the generation of NADH, also has transient effects on maintaining mitochondrial membrane potential through NADPH hydrolysis and H+ pumping, but the contribution of the backward reaction to the proton gradient is probably of little significance under physiological conditions. Oxidized cellular redox state is linked to a decline in cellular bioenergetics, overview)
Localisation: mitochondrial inner membrane
Source tissue: PC-1 cell; pheochromocytoma cell
Variants: siRNA silencing or knockdown of NNT
Names used: nicotinamide nucleotide transhydrogenase; NNT

Ripoll, V.M.; Meadows, N.A.; Bangert, M.; Lee, A.W.; Kadioglu, A.; Cox, R.D. Nicotinamide nucleotide transhydrogenase (NNT) acts as a novel modulator of macrophage inflammatory responses (2012), FASEB J., 26, 3550-3562.
Organisms: Mus musculus, Mus musculus C3H/HeJ, Mus musculus C57/BL6J
Protein: gene Nnt [Mus musculus, Mus musculus C3H/HeJ, Mus musculus C57/BL6J]
Function: malfunction (C57BL/6J mice, which have a deletion in the Nnt gene, exhibit greater resistance to acute pulmonary infection with Streptococcus pneumoniae. Macrophages from these mice generate more reactive oxygen species and establish a stronger inflammatory response to this pathogen) [Mus musculus]; physiological function (nicotinamide nucleotide transhydrogenase, NNT, is a nuclear-encoded protein that functions as a redox-driven proton pump catalyzing the reversible reduction of NADP+ by NADH and conversion of NADH to NAD+. The enzyme acts as a modulator of macrophage inflammatory responses. The enzyme NNT is an efficient generator of NADPH required by glutathione reductase to reduce glutathione, a component necessary to decrease the buildup of reactive oxygen species) [Mus musculus]
Localisation: mitochondrion [Mus musculus]
Source tissue: bone marrow (high expression level) [Mus musculus]; brain [Mus musculus]; heart [Mus musculus]; kidney [Mus musculus]; liver (high expression level) [Mus musculus]; lung (high expression level) [Mus musculus]; macrophage (bone marrow-derived, Nnt mRNA and protein are expressed in resting macrophages and down-regulated in response to inflammatory stimuli such as lipopolysaccharide. Nnt mRNA and protein expression are further repressed in fully activated macrophages) [Mus musculus]; macrophage (bone marrow-derived, Nnt mRNA and protein are expressed in resting macrophages and down-regulated in response to inflammatory stimuli such as lipopolysaccharide. Nnt mRNA and protein expression are repressed in fully activated macrophages) [Mus musculus]; quantitative PCR protein expression analysis [Mus musculus]; pancreas [Mus musculus]; RAW-264.7 cell [Mus musculus]; skeletal muscle [Mus musculus]; spleen (high expression level) [Mus musculus]
Variants: enzyme overexpression reduces the production of inflammatory cytokines and the activation of mitogen-activated protein kinase signaling pathways in response to lipopolysaccharides. After 8 h, RAW264.7/NNT cells secrete significantly lower amounts of interleukin 6, TNF-alpha, and IL-1beta when compared to cells expressing empty vector. NNT overexpression impairs intracellular bacteria clearance. Wild-type C57BL/6J and C57BL/6J-NNT mice differed in inflammatory response within lung tissue [Mus musculus]
Cloning: gene Nnt, overexpression of C-terminally V5-tagged full-length cDNA in the macrophage-like cell line RAW264.7, real-time PCR expression analysis [Mus musculus]
Names used: nicotinamide nucleotide transhydrogenase [Mus musculus]; NNT [Mus musculus]

Ronchi, J.A.; Figueira, T.R.; Ravagnani, F.G.; Oliveira, H.C.; Vercesi, A.E.; Castilho, R.F. A spontaneous mutation in the nicotinamide nucleotide transhydrogenase gene of C57BL/6J mice results in mitochondrial redox abnormalities (2013), Free Radic. Biol. Med., 63, 446-456.
Organisms: Mus musculus, Mus musculus C57/BL6J
Natural substrates and products: NADPH + NAD+ <=> NADP+ + NADH [Mus musculus, Mus musculus C57/BL6J]
Function: malfunction (spontaneous C57BL/6J(B6J-NntMUT) mutant mice show major redox alterations in respiring mitchondria, including an absence of transhydrogenation between NAD+ and NADP+, higher rates of H2O2 release, the spontaneous oxidation of NADPH,the poor ability to metabolize organic peroxide, and a higher susceptibility to undergo Ca2+-induced mitochondrial permeability transition. Liver mitochondria from B6J-NntMUT mice do not possess NNT activity. The mitochondria of mutant B6J-NntMUT mice exhibit increased oxidized/reduced glutathione ratios as compared to wild-type B6JUnib-NntW mice, phenotypes, overview) [Mus musculus]; physiological function (the enzyme functions as a high-capacity source of mitochondrial NADPH and that its functional loss due to the Nnt mutation results in mitochondrial redox abnormalities, most notably a poor ability to sustain NADP+ and glutathione in the reduced states. The enzyme is assembled across the inner mitochondrial membrane and translocates H+ to the mitochondrial matrix as NADP+ is reduced at the expense of NADH on the matrix side. The electrochemical gradient across the inner mitochondrial membrane shifts the NNT equilibrium to the right) [Mus musculus]
Localisation: mitochondrial inner membrane [Mus musculus]
Source tissue: heart [Mus musculus]; liver [Mus musculus]
pH optimum: 6.5 (assay at) [Mus musculus]
Temperature optimum: 37 °C (assay at) [Mus musculus]
Names used: NNT [Mus musculus]

Gameiro, P.A.; Laviolette, L.A.; Kelleher, J.K.; Iliopoulos, O.; Stephanopoulos, G. Cofactor balance by nicotinamide nucleotide transhydrogenase (NNT) coordinates reductive carboxylation and glucose catabolism in the tricarboxylic acid (TCA) cycle (2013), J. Biol. Chem., 288, 12967-12977.
Organisms: Mus musculus, Mus musculus C57/BL6J
Natural substrates and products: NADPH + NAD+ <=> NADP+ + NADH [Mus musculus, Mus musculus C57/BL6J]
Function: malfunction (knockdown of the enzyme inhibits the contribution of glutamine to the tricarbonic acid cycle and activates glucose catabolism in SkMel5 melanoma cells. The increase in glucose oxidation partially occurs through pyruvate carboxylase and renders NNT knockdown cells more sensitive to glucose deprivation. Importantly, knocking down NNT inhibits reductive carboxylation in SkMel5 and 786-O renal carcinoma cells. Overexpression of NNT is sufficient to stimulate glutamine oxidation and reductive carboxylation, whereas it inhibits glucose catabolism in the TCA cycle, with impairment of the NAD(P)H/NAD(P)+ ratios) [Mus musculus]; physiological function (nicotinamide nucleotide transhydrogenase is a mitochondrial enzyme that transfers reducing equivalents from NADH to NADPH) [Mus musculus]
Localisation: mitochondrial inner membrane [Mus musculus]
Source tissue: melanoma cell [Mus musculus]; RCC 786-O cell [Mus musculus]; renal carcinoma cell [Mus musculus]; SK-MEL-5 cell [Mus musculus]
Variants: overexpression and knockdown of the enzyme in carcinoma cells, phenotypes, overview [Mus musculus]
Names used: nicotinamide nucleotide transhydrogenase [Mus musculus]; NNT [Mus musculus]

Vandock, K.P.; Emerson, D.J.; McLendon, K.E.; Rassman, A.A. Phospholipid dependence of the reversible, energy-linked, mitochondrial transhydrogenase in Manduca sexta (2011), J. Membr. Biol., 242, 89-94.
Organisms: Manduca sexta
Natural substrates and products: NADPH + NAD+ <=> NADP+ + NADH
Activators (+): phosphatidylethanolamine and phosphatidylserine do not significantly stimulate transhydrogenase activity at any concentration; phosphatidylcholine
Function: physiological function (mitochondrial transhydrogenation serves as a source for this NADPH. It plays a key role in larvalpupal development)
Localisation: mitochondrial membrane (membrane-associated)
Source tissue: midgut (from fifth larval instar)
Names used: energy-linked, mitochondrial transhydrogenase

Meimaridou, E.; Kowalczyk, J.; Guasti, L.; Hughes, C.; Wagner, F.; Frommolt, P.; Nuernberg, P.; Mann, P.; Banerjee, R.; Saka, H.N.; Chapple, J.P.; King, P.J,; Clark, A.J.L.; Metherell, L.A. Mutations in NNT encoding nicotinamide nucleotide transhydrogenase cause familial glucocorticoid deficiency (2012), Nat. Genet., 44, 740-742.
Organisms: Homo sapiens
Protein: NNT (Q13423)
Natural substrates and products: NADPH + NAD+ + H+[side 1] -> NADP+ + NADH + H+[side 2]
Function: metabolism (the enzyme uses energy from the mitochondrial proton gradient to produce high concentrations of NADPH); physiological function (the enzyme plays a role in reactive oxygen species detoxification in human adrenal glands)
Localisation: mitochondrial membrane
Source tissue: adrenal gland; NCI-H295R cell
Variants: A1008P (the mutation is associated with familial glucocorticoid deficiency); A533V (the mutation is associated with familial glucocorticoid deficiency); G678R (the mutation is associated with familial glucocorticoid deficiency); H365P (the mutation is associated with familial glucocorticoid deficiency); L977P (the mutation is associated with familial glucocorticoid deficiency); P437L (the mutation is associated with familial glucocorticoid deficiency); S193N (the mutation is associated with familial glucocorticoid deficiency); Y201K (the mutation is associated with familial glucocorticoid deficiency)
Names used: nicotinamide nucleotide transhydrogenase; NNT

White, S.A.; Peake, S.J.; McSweeney, S.; Leonard, G.; Cotton, N.P.; Jackson, J.B. The high-resolution structure of the NADP(H)-binding component (dIII) of proton-translocating transhydrogenase from human heart mitochondria (2000), Structure, 8, 1-12.
Organisms: Homo sapiens
Protein: NNT (Q13423)
Natural substrates and products: NADPH + NAD+ + H+[side 1] -> NADP+ + NADH + H+[side 2]
Localisation: mitochondrial membrane
Source tissue: heart
Cloning: expressed in Escherichia coli B834 (DE3) cells
Names used: proton-translocating transhydrogenase

Fujisawa, Y.; Napoli, E.; Wong, S.; Song, G.; Yamaguchi, R.; Matsui, T.; Nagasaki, K.; Ogata, T.; Giulivi, C. Impact of a novel homozygous mutation in nicotinamide nucleotide transhydrogenase on mitochondrial DNA integrity in a case of familial glucocorticoid deficiency (2015), BBA Clin., 3, 70-78 .
Organisms: Homo sapiens
Protein: NNT (Q13423)
Natural substrates and products: NADPH + NAD+ -> NADP+ + NADH
Substrates and products: NADPH + 3-acetylpyridine adenine dinucleotide -> NADP+ + reduced 3-acetylpyridine adenine dinucleotide
Localisation: mitochondrion
Source tissue: blood
Variants: F215S (the mutant shows 31% of wild type activity)
Names used: nicotinamide nucleotide transhydrogenase; NNT

Nickel, A.G.; von Hardenberg, A.; Hohl, M.; Loeffler, J.R.; Kohlhaas, M.; Becker, J.; Reil, J.C.; Kazakov, A.; Bonnekoh, J.; Stadelmaier, M.; Puhl, S.L.; Wagner, M.; Bogeski, I.; Cortassa, S.; Kappl, R.; Pasieka, B.; Lafontaine, M.; Lancaster, C.R.; Blacker, T.S.; Hall, A.R.; Duchen, M.R.; Kaestner, L.; L, L.i. Reversal of mitochondrial transhydrogenase causes oxidative stress in heart failure (2015), Cell Metab., 22, 472-484 .
Organisms: Mus musculus
Natural substrates and products: NADPH + NAD+ -> NADP+ + NADH
Substrates and products: NADPH + 3-acetylpyridine adenine dinucleotide -> NADP+ + reduced 3-acetylpyridine adenine dinucleotide
Localisation: mitochondrion
Source tissue: cardiomyocyte; heart
Names used: mitochondrial transhydrogenase; NNT

Scott, R.; Van Vliet, G.; Deladoey, J. Association of adrenal insufficiency with insulin-dependent diabetes mellitus in a patient with inactivating mutations in nicotinamide nucleotide transhydrogenase A phenocopy of the animal model (2017), Eur. J. Endocrinol., 176, C1-C2 .
Organisms: Homo sapiens
Natural substrates and products: NADPH + NAD+ -> NADP+ + NADH
Names used: nicotinamide nucleotide transhydrogenase; NNT

Jackson, J.B.; Leung, J.H.; Stout, C.D.; Schurig-Briccio, L.A.; Gennis, R.B. Review and Hypothesis. New insights into the reaction mechanism of transhydrogenase Swivelling the dIII component may gate the proton channel (2015), FEBS Lett., 589, 2027-2033 .
Organisms: Bos taurus, Entamoeba histolytica, Rhodospirillum rubrum, Thermus thermophilus
Natural substrates and products: NADPH + NAD+ -> NADP+ + NADH [Thermus thermophilus, Bos taurus, Entamoeba histolytica, Rhodospirillum rubrum]
Localisation: mitochondrion [Thermus thermophilus, Bos taurus, Entamoeba histolytica, Rhodospirillum rubrum]

Metherell, L.A.; Guerra-Assuncao, J.A.; Sternberg, M.J.; David, A. three-dimensional model of human nicotinamide nucleotide transhydrogenase (NNT) and sequence-structure analysis of its disease-causing variations (2016), Hum. Mutat., 37, 1074-1084 .
Organisms: Homo sapiens
Protein: NNT (Q13423)
Natural substrates and products: NADPH + NAD+ -> NADP+ + NADH
Localisation: inner mitochondrial membrane; mitochondrion
Variants: A1008P (the mutation is associated with familial glucocorticoid deficiency); A553V (the mutation is associated with familial glucocorticoid deficiency); D277Y (the mutation is associated with left ventricular noncompaction); F215S (the mutation is associated with familial glucocorticoid deficiency); G200S (the mutation is associated with combined mineralocorticoid and glucocorticoid deficiency); G664R (the mutation is associated with familial glucocorticoid deficiency); G678A (the mutation is associated with familial glucocorticoid deficiency); G862D (the mutation is associated with familial glucocorticoid deficiency); H365P (the mutation is associated with familial glucocorticoid deficiency); L977P (the mutation is associated with familial glucocorticoid deficiency); N1009K (the mutation is associated with familial glucocorticoid deficiency); P437L (the mutation is associated with familial glucocorticoid deficiency); S193N (the mutation is associated with FGD); T357A (the mutation is associated with familial glucocorticoid deficiency); Y388S (the mutation is associated with familial glucocorticoid deficiency)
Subunits: homodimer
Names used: nicotinamide nucleotide transhydrogenase; NNT

Leskov, I.; Neville, A.; Shen, X.; Pardue, S.; Kevil, C.G.; Granger, D.N.; Krzywanski, D.M. Nicotinamide nucleotide transhydrogenase activity impacts mitochondrial redox balance and the development of hypertension in mice (2017), J. Am. Soc. Hypertens., 11, 110-121 .
Organisms: Mus musculus, Mus musculus C57/BL6J
Natural substrates and products: NADPH + NAD+ -> NADP+ + NADH [Mus musculus, Mus musculus C57/BL6J]
Function: malfunction (the absence of enzyme leads to variation in mitochondrial function and contributes to a unique mitochondrial redox phenotype that influences susceptibility to hypertension by contributing to endothelial and vascular dysfunction) [Mus musculus]; physiological function (the enzyme activity impacts mitochondrial redox balance and the development of hypertension in mice) [Mus musculus]
Localisation: mitochondrion [Mus musculus]
Names used: nicotinamide nucleotide transhydrogenase [Mus musculus]; NNT [Mus musculus]

Gameiro, P.A.; Laviolette, L.A.; Kelleher, J.K.; Iliopoulos, O.; Stephanopoulos, G. Cofactor balance by nicotinamide nucleotide transhydrogenase (NNT) coordinates reductive carboxylation and glucose catabolism in the tricarboxylic acid (TCA) cycle (2013), J. Biol. Chem., 288, 12967-12977 .
Organisms: Homo sapiens
Natural substrates and products: NADPH + NAD+ -> NADP+ + NADH
Function: malfunction (enzyme knockdown decreases reductive carboxylation and stimulates glucose catabolism in the tricarboxylic acid cycle); metabolism (the enzyme coordinates glutamine and glucose metabolism in the tricarboxylic acid cycle)
Localisation: mitochondrion
Source tissue: 786-O cell; melanoma cell; renal carcinoma cell; SK-MEL-5 cell
Names used: nicotinamide nucleotide transhydrogenase; NNT

Lopert, P.; Patel, M. Nicotinamide nucleotide transhydrogenase (Nnt) links the substrate requirement in brain mitochondria for hydrogen peroxide removal to the thioredoxin/peroxiredoxin (Trx/Prx) system (2014), J. Biol. Chem., 289, 15611-15620 .
Organisms: Rattus norvegicus
Natural substrates and products: NADPH + NAD+ -> NADP+ + NADH
Substrates and products: NADPH + 3-acetylpyridine adenine dinucleotide -> NADP+ + reduced 3-acetylpyridine adenine dinucleotide
Function: malfunction (enzyme inhibition decreases NADPH levels, decreases thioredoxin and thioredoxin reductase activity, and increases toxicity to oxidative stress); physiological function (the enzyme links mitochondrial respiration and antioxidant activity in brain mitochondria)
Localisation: mitochondrion
Source tissue: brain; N-27 cell
Names used: nicotinamide nucleotide transhydrogenase; NNT

Ronchi, J.A.; Francisco, A.; Passos, L.A.; Figueira, T.R.; Castilho, R.F. The contribution of nicotinamide nucleotide transhydrogenase to peroxide detoxification is dependent on the respiratory state and counterbalanced by other sources of NADPH in liver mitochondria (2016), J. Biol. Chem., 291, 20173-20187 .
Organisms: Mus musculus
Natural substrates and products: NADPH + NAD+ -> NADP+ + NADH
Substrates and products: NADPH + 3-acetylpyridine adenine dinucleotide -> NADP+ + reduced 3-acetylpyridine adenine dinucleotide
Function: malfunction (lack of enzyme activity impairs peroxide metabolism in intact mitochondria)
Localisation: mitochondrion
Source tissue: liver
Names used: nicotinamide nucleotide transhydrogenase; NNT

Yamauchi, Y.; Hirasawa, T.; Nishii, M.; Furusawa, C.; Shimizu, H. Enhanced acetic acid and succinic acid production under microaerobic conditions by Corynebacterium glutamicum harboring Escherichia coli transhydrogenase gene pntAB (2014), J. Gen. Appl. Microbiol., 60, 112-118 .
Organisms: Escherichia coli
Protein: pntA (P07001) (alpha subunit)
Natural substrates and products: NADPH + NAD+ -> NADP+ + NADH
Cloning: expressed in Corynebacterium glutamicum strain ATCC 13032
Names used: nicotinamide nucleotide transhydrogenase; PntAB

Vandock, K.; Perregaux, E.; Consiglio, B. Effects of 20-hydroxyecdysone on the reversible mitochondrial transhydrogenase in the tobacco hornworm, Manduca sexta (2013), J. Insect Sci., 13, 154.
Organisms: Manduca sexta
Natural substrates and products: NADPH + NAD+ <=> NADP+ + NADH
Activators (+): ecdysone; the addition of 20-hydroxyecdysone yields no significant increase in the activity
Localisation: mitochondrion
Source tissue: midgut
Names used: reversible mitochondrial membrane-associated transhydrogenase

Weinberg-Shukron, A.; Abu-Libdeh, A.; Zhadeh, F.; Carmel, L.; Kogot-Levin, A.; Kamal, L.; Kanaan, M.; Zeligson, S.; Renbaum, P.; Levy-Lahad, E.; Zangen, D. Combined mineralocorticoid and glucocorticoid deficiency is caused by a novel founder nicotinamide nucleotide transhydrogenase mutation that alters mitochondrial morphology and increases oxidative stress (2015), J. Med. Genet., 52, 636-641 .
Organisms: Homo sapiens
Natural substrates and products: NADPH + NAD+ -> NADP+ + NADH
Source tissue: adrenocortical cell; fibroblast
Variants: G200S (the mutation is associated with familial glucocorticoid deficiency)
Names used: nicotinamide nucleotide transhydrogenase; NNT

Kaemaeraeinen, J.; Huokko, T.; Kreula, S.; Jones, P.R.; Aro, E.M.; Kallio, P. Pyridine nucleotide transhydrogenase PntAB is essential for optimal growth and photosynthetic integrity under low-light mixotrophic conditions in Synechocystis sp. PCC 6803 (2017), New Phytol., 214, 194-204 .
Organisms: Synechocystis sp.
Natural substrates and products: NADPH + NAD+ -> NADP+ + NADH
Function: malfunction (gene disruption of pntA results in phenotypic growth defects observed under low light intensities in the presence of glucose, whereas under autotrophic conditions the mutant does not differ from the wild type strain); physiological function (the enzyme activity in Synechocystis is directly linked to mixotrophic growth, implicating that under these conditions the enzyme functions to balance the NADH:NADPH equilibrium specifically in the direction of NADPH)
Localisation: thylakoid membrane
Subunits: x * 56000, alpha-subunit, SDS-PAGE
Names used: PntAB; pyridine nucleotide transhydrogenase